Cardiolipin synthase C (clsC, b1046, UniProt P75919) (part 2 of 4)

Organism: Escherichia coli K-12 MG1655

Pathways
phospholipid biosynthesis CL(14:0/16:1(9Z)/18:1(9Z)/14:0) (PW001042); phospholipid biosynthesis CL(14:0/16:1(9Z)/19:0cycv8c/14:0) (PW001043); phospholipid biosynthesis CL(14:0/18:1(9Z)/14:0/14:0) (PW001044); phospholipid biosynthesis CL(14:0/18:1(9Z)/14:0/17:0cycw7c) (PW001045); phospholipid biosynthesis CL(14:0/18:1(9Z)/14:0/18:1(9Z)) (PW001046); phospholipid biosynthesis CL(14:0/18:1(9Z)/14:0/19:0cycv8c) (PW001047); phospholipid biosynthesis CL(14:0/18:1(9Z)/17:0cycw7c/14:0) (PW001048); phospholipid biosynthesis CL(14:0/18:1(9Z)/19:0cycv8c/14:0) (PW001049); phospholipid biosynthesis CL(14:0/19:0cycv8c/14:0/17:0cycw7c) (PW001050); phospholipid biosynthesis CL(14:0/19:0cycv8c/14:0/19:0cycv8c) (PW001051); phospholipid biosynthesis CL(14:0/19:0cycv8c/17:0cycw7c/14:0) (PW001052); phospholipid biosynthesis CL(15:0cyclo/14:0/14:0/17:0cycw7c) (PW001053); phospholipid biosynthesis CL(15:0cyclo/14:0/16:1(9Z)/16:1(9Z)) (PW001054); phospholipid biosynthesis CL(15:0cyclo/14:0/17:0cycw7c/14:0) (PW001055); phospholipid biosynthesis CL(15:0cyclo/14:0/17:0cycw7c/17:0cycw7c) (PW001056); phospholipid biosynthesis CL(15:0cyclo/14:0/18:1(9Z)/18:1(9Z)) (PW001057); phospholipid biosynthesis CL(15:0cyclo/14:0/19:0cycv8c/19:0cycv8c) (PW001058); phospholipid biosynthesis CL(15:0cyclo/15:0cyclo/14:0/16:0) (PW001059); phospholipid biosynthesis CL(15:0cyclo/15:0cyclo/14:0/16:1(9Z)) (PW001060); phospholipid biosynthesis CL(15:0cyclo/15:0cyclo/14:0/18:1(9Z)) (PW001061); phospholipid biosynthesis CL(15:0cyclo/15:0cyclo/14:0/19:0cycv8c) (PW001062); phospholipid biosynthesis CL(15:0cyclo/15:0cyclo/16:0/14:0) (PW001066); phospholipid biosynthesis CL(15:0cyclo/15:0cyclo/16:0/16:1(9Z)) (PW001063); phospholipid biosynthesis CL(15:0cyclo/15:0cyclo/16:0/17:0cycw7c) (PW001067); phospholipid biosynthesis CL(15:0cyclo/15:0cyclo/16:0/18:1(9Z)) (PW001069); phospholipid biosynthesis CL(15:0cyclo/15:0cyclo/16:0/19:0cycv8c) (PW001070); phospholipid biosynthesis CL(15:0cyclo/15:0cyclo/16:1(9Z)/14:0) (PW001071); phospholipid biosynthesis CL(15:0cyclo/15:0cyclo/16:1(9Z)/16:0) (PW001072); phospholipid biosynthesis CL(15:0cyclo/15:0cyclo/16:1(9Z)/16:1(9Z)) (PW001068); phospholipid biosynthesis CL(15:0cyclo/15:0cyclo/16:1(9Z)/17:0cycw7c) (PW001073); phospholipid biosynthesis CL(15:0cyclo/15:0cyclo/16:1(9Z)/18:1(9Z)) (PW001074); phospholipid biosynthesis CL(15:0cyclo/15:0cyclo/16:1(9Z)/19:0cycv8c) (PW001075); phospholipid biosynthesis CL(15:0cyclo/15:0cyclo/17:0cycw7c/16:0) (PW001076); phospholipid biosynthesis CL(15:0cyclo/15:0cyclo/17:0cycw7c/16:1(9Z)) (PW001077); phospholipid biosynthesis CL(15:0cyclo/15:0cyclo/17:0cycw7c/17:0cycw7c) (PW001078); phospholipid biosynthesis CL(15:0cyclo/15:0cyclo/17:0cycw7c/18:1(9Z)) (PW001079); phospholipid biosynthesis CL(15:0cyclo/15:0cyclo/17:0cycw7c/19:0cycv8c) (PW001080); phospholipid biosynthesis CL(15:0cyclo/15:0cyclo/18:1(9Z)/14:0) (PW001081); phospholipid biosynthesis CL(15:0cyclo/15:0cyclo/18:1(9Z)/16:1(9Z)) (PW001083); phospholipid biosynthesis CL(15:0cyclo/15:0cyclo/18:1(9Z)/17:0cycw7c) (PW001084); phospholipid biosynthesis CL(15:0cyclo/15:0cyclo/18:1(9Z)/18:1(9Z)) (PW001085); phospholipid biosynthesis CL(15:0cyclo/15:0cyclo/18:1(9Z)/19:0cycv8c) (PW001086); phospholipid biosynthesis CL(15:0cyclo/15:0cyclo/19:0cycv8c/14:0) (PW001087); phospholipid biosynthesis CL(15:0cyclo/15:0cyclo/19:0cycv8c/15:0cyclo) (PW001088); phospholipid biosynthesis CL(15:0cyclo/15:0cyclo/19:0cycv8c/16:0) (PW001089); phospholipid biosynthesis CL(15:0cyclo/15:0cyclo/19:0cycv8c/16:1(9Z)) (PW001090); phospholipid biosynthesis CL(15:0cyclo/15:0cyclo/19:0cycv8c/17:0cycw7c) (PW001091); phospholipid biosynthesis CL(15:0cyclo/15:0cyclo/19:0cycv8c/18:1(9Z)) (PW001092); phospholipid biosynthesis CL(15:0cyclo/15:0cyclo/19:0cycv8c/19:0cycv8c) (PW001093); phospholipid biosynthesis CL(15:0cyclo/16:0/14:0/15:0cyclo) (PW001094); phospholipid biosynthesis CL(15:0cyclo/16:0/15:0cyclo/14:0) (PW001095); phospholipid biosynthesis CL(15:0cyclo/16:0/15:0cyclo/16:1(9Z)) (PW001096); phospholipid biosynthesis CL(15:0cyclo/16:0/15:0cyclo/17:0cycw7c) (PW001097); phospholipid biosynthesis CL(15:0cyclo/16:0/15:0cyclo/18:1(9Z)) (PW001098); phospholipid biosynthesis CL(15:0cyclo/16:0/15:0cyclo/19:0cycv8c) (PW001099); phospholipid biosynthesis CL(15:0cyclo/16:0/16:0/16:0) (PW001100); phospholipid biosynthesis CL(15:0cyclo/16:0/16:0/16:1(9Z)) (PW001102); phospholipid biosynthesis CL(15:0cyclo/16:0/16:0/17:0cycw7c) (PW001103); phospholipid biosynthesis CL(15:0cyclo/16:0/16:0/18:1(9Z)) (PW001104); phospholipid biosynthesis CL(15:0cyclo/16:0/16:0/19:0cycv8c) (PW001105); phospholipid biosynthesis CL(15:0cyclo/16:0/16:1(9Z)/15:0cyclo) (PW001107); phospholipid biosynthesis CL(15:0cyclo/16:0/16:1(9Z)/16:0) (PW001106); phospholipid biosynthesis CL(15:0cyclo/16:0/16:1(9Z)/16:1(9Z)) (PW001108); phospholipid biosynthesis CL(15:0cyclo/16:0/17:0cycw7c/15:0cyclo) (PW001101); phospholipid biosynthesis CL(15:0cyclo/16:0/17:0cycw7c/16:0) (PW001109); phospholipid biosynthesis CL(15:0cyclo/16:0/17:0cycw7c/17:0cycw7c) (PW001110); phospholipid biosynthesis CL(15:0cyclo/16:0/18:1(9Z)/15:0cyclo) (PW001111); phospholipid biosynthesis CL(15:0cyclo/16:0/18:1(9Z)/16:0) (PW001112); phospholipid biosynthesis CL(15:0cyclo/16:0/18:1(9Z)/18:1(9Z)) (PW001113); phospholipid biosynthesis CL(15:0cyclo/16:0/19:0cycv8c/16:0) (PW001115); phospholipid biosynthesis CL(15:0cyclo/16:0/19:0cycv8c/19:0cycv8c) (PW001116); phospholipid biosynthesis CL(15:0cyclo/16:1(9Z)/14:0/15:0cyclo) (PW001117); phospholipid biosynthesis CL(15:0cyclo/16:1(9Z)/14:0/16:1(9Z)) (PW001118); phospholipid biosynthesis CL(15:0cyclo/16:1(9Z)/15:0cyclo/14:0) (PW001119); phospholipid biosynthesis CL(15:0cyclo/16:1(9Z)/15:0cyclo/16:1(9Z)) (PW001120); phospholipid biosynthesis CL(15:0cyclo/16:1(9Z)/15:0cyclo/17:0cycw7c) (PW001121); phospholipid biosynthesis CL(15:0cyclo/16:1(9Z)/15:0cyclo/18:1(9Z)) (PW001122); phospholipid biosynthesis CL(15:0cyclo/16:1(9Z)/15:0cyclo/19:0cycv8c) (PW001123); phospholipid biosynthesis CL(15:0cyclo/16:1(9Z)/16:0/16:0) (PW001124); phospholipid biosynthesis CL(15:0cyclo/16:1(9Z)/16:0/16:1(9Z)) (PW001125); phospholipid biosynthesis CL(15:0cyclo/16:1(9Z)/16:1(9Z)/14:0) (PW001126); phospholipid biosynthesis CL(15:0cyclo/16:1(9Z)/16:1(9Z)/15:0cyclo) (PW001127); phospholipid biosynthesis CL(15:0cyclo/16:1(9Z)/16:1(9Z)/16:0) (PW001128); phospholipid biosynthesis CL(15:0cyclo/16:1(9Z)/16:1(9Z)/16:1(9Z)) (PW001129); phospholipid biosynthesis CL(15:0cyclo/16:1(9Z)/16:1(9Z)/17:0cycw7c) (PW001130); phospholipid biosynthesis CL(15:0cyclo/16:1(9Z)/16:1(9Z)/18:1(9Z)) (PW001131); phospholipid biosynthesis CL(15:0cyclo/16:1(9Z)/16:1(9Z)/19:0cycv8c) (PW001132); phospholipid biosynthesis CL(15:0cyclo/16:1(9Z)/17:0cycw7c/15:0cyclo) (PW001133); phospholipid biosynthesis CL(15:0cyclo/16:1(9Z)/17:0cycw7c/16:1(9Z)) (PW001134); phospholipid biosynthesis CL(15:0cyclo/16:1(9Z)/17:0cycw7c/17:0cycw7c) (PW001135); phospholipid biosynthesis CL(15:0cyclo/16:1(9Z)/18:1(9Z)/15:0cyclo) (PW001136); phospholipid biosynthesis CL(15:0cyclo/16:1(9Z)/18:1(9Z)/16:1(9Z)) (PW001137); phospholipid biosynthesis CL(15:0cyclo/16:1(9Z)/18:1(9Z)/18:1(9Z)) (PW001138); phospholipid biosynthesis CL(15:0cyclo/16:1(9Z)/19:0cycv8c/15:0cyclo) (PW001139); phospholipid biosynthesis CL(15:0cyclo/16:1(9Z)/19:0cycv8c/16:1(9Z)) (PW001140); phospholipid biosynthesis CL(15:0cyclo/16:1(9Z)/19:0cycv8c/19:0cycv8c) (PW001141); phospholipid biosynthesis CL(15:0cyclo/17:0cycw7c/14:0/14:0) (PW001142); phospholipid biosynthesis CL(15:0cyclo/17:0cycw7c/14:0/17:0cycw7c) (PW001143); phospholipid biosynthesis CL(15:0cyclo/17:0cycw7c/15:0cyclo/17:0cycw7c) (PW001144); phospholipid biosynthesis CL(15:0cyclo/17:0cycw7c/16:0/16:0) (PW001145); phospholipid biosynthesis CL(15:0cyclo/17:0cycw7c/16:0/17:0cycw7c) (PW001146); phospholipid biosynthesis CL(15:0cyclo/17:0cycw7c/16:1(9Z)/16:1(9Z)) (PW001147); phospholipid biosynthesis CL(15:0cyclo/17:0cycw7c/16:1(9Z)/17:0cycw7c) (PW001148); phospholipid biosynthesis CL(15:0cyclo/17:0cycw7c/17:0cycw7c)/16:0) (PW001151); phospholipid biosynthesis CL(15:0cyclo/17:0cycw7c/17:0cycw7c/14:0) (PW001149); phospholipid biosynthesis CL(15:0cyclo/17:0cycw7c/17:0cycw7c/15:0cyclo) (PW001150); phospholipid biosynthesis CL(15:0cyclo/17:0cycw7c/17:0cycw7c/16:1(9Z)) (PW001152); phospholipid biosynthesis CL(15:0cyclo/17:0cycw7c/17:0cycw7c/17:0cycw7c) (PW001153); phospholipid biosynthesis CL(15:0cyclo/17:0cycw7c/17:0cycw7c/18:1(9Z)) (PW001154); phospholipid biosynthesis CL(15:0cyclo/17:0cycw7c/17:0cycw7c/19:0cycv8c) (PW001155); phospholipid biosynthesis CL(15:0cyclo/17:0cycw7c/18:1(9Z)/17:0cycw7c) (PW001156); phospholipid biosynthesis CL(15:0cyclo/17:0cycw7c/18:1(9Z)/18:1(9Z)) (PW001157); phospholipid biosynthesis CL(15:0cyclo/17:0cycw7c/19:0cycv8c/17:0cycw7c) (PW001158); phospholipid biosynthesis CL(15:0cyclo/18:1(9Z)/14:0/15:0cyclo) (PW001159); phospholipid biosynthesis CL(15:0cyclo/18:1(9Z)/14:0/18:1(9Z)) (PW001160); phospholipid biosynthesis CL(15:0cyclo/18:1(9Z)/15:0cyclo/14:0) (PW001161); phospholipid biosynthesis CL(15:0cyclo/18:1(9Z)/15:0cyclo/17:0cycw7c) (PW001162); phospholipid biosynthesis CL(15:0cyclo/18:1(9Z)/15:0cyclo/18:1(9Z)) (PW001163); phospholipid biosynthesis CL(15:0cyclo/18:1(9Z)/15:0cyclo/19:0cycv8c) (PW001164); phospholipid biosynthesis CL(15:0cyclo/18:1(9Z)/16:0/16:0) (PW001165); phospholipid biosynthesis CL(15:0cyclo/18:1(9Z)/16:0/18:1(9Z)) (PW001166); phospholipid biosynthesis CL(15:0cyclo/18:1(9Z)/16:1(9Z)/16:1(9Z)) (PW001167); phospholipid biosynthesis CL(15:0cyclo/18:1(9Z)/16:1(9Z)/18:1(9Z)) (PW001168); phospholipid biosynthesis CL(15:0cyclo/18:1(9Z)/17:0cycw7c/15:0cyclo) (PW001169); phospholipid biosynthesis CL(15:0cyclo/18:1(9Z)/17:0cycw7c/17:0cycw7c) (PW001170); phospholipid biosynthesis CL(15:0cyclo/18:1(9Z)/17:0cycw7c/18:1(9Z)) (PW001171); phospholipid biosynthesis CL(15:0cyclo/18:1(9Z)/18:1(9Z)/14:0) (PW001172); phospholipid biosynthesis CL(15:0cyclo/18:1(9Z)/18:1(9Z)/15:0cyclo) (PW001173); phospholipid biosynthesis CL(15:0cyclo/18:1(9Z)/18:1(9Z)/16:0) (PW001174); phospholipid biosynthesis CL(15:0cyclo/18:1(9Z)/18:1(9Z)/16:1(9Z)) (PW001175); phospholipid biosynthesis CL(15:0cyclo/18:1(9Z)/18:1(9Z)/17:0cycw7c) (PW001176); phospholipid biosynthesis CL(15:0cyclo/18:1(9Z)/18:1(9Z)/18:1(9Z)) (PW001177); phospholipid biosynthesis CL(15:0cyclo/18:1(9Z)/18:1(9Z)/19:0cycv8c) (PW001178); phospholipid biosynthesis CL(15:0cyclo/18:1(9Z)/19:0cycv8c/15:0cyclo) (PW001179); phospholipid biosynthesis CL(15:0cyclo/18:1(9Z)/19:0cycv8c/18:1(9Z)) (PW001180); phospholipid biosynthesis CL(15:0cyclo/18:1(9Z)/19:0cycv8c/19:0cycv8c) (PW001181); phospholipid biosynthesis CL(15:0cyclo/19:0cycv8c/14:0/15:0cyclo) (PW001182); phospholipid biosynthesis CL(15:0cyclo/19:0cycv8c/14:0/19:0cycv8c) (PW001183); phospholipid biosynthesis CL(15:0cyclo/19:0cycv8c/15:0cyclo/14:0) (PW001184); phospholipid biosynthesis CL(15:0cyclo/19:0cycv8c/15:0cyclo/17:0cycw7c) (PW001187); phospholipid biosynthesis CL(15:0cyclo/19:0cycv8c/15:0cyclo/19:0cycv8c) (PW001188); phospholipid biosynthesis CL(15:0cyclo/19:0cycv8c/16:0/16:0) (PW001189); phospholipid biosynthesis CL(15:0cyclo/19:0cycv8c/16:0/19:0cycv8c) (PW001190); phospholipid biosynthesis CL(15:0cyclo/19:0cycv8c/16:1(9Z)/16:1(9Z)) (PW001191); phospholipid biosynthesis CL(15:0cyclo/19:0cycv8c/16:1(9Z)/19:0cycv8c) (PW001192); phospholipid biosynthesis CL(15:0cyclo/19:0cycv8c/17:0cycw7c/15:0cyclo) (PW001193); phospholipid biosynthesis CL(15:0cyclo/19:0cycv8c/17:0cycw7c/17:0cycw7c) (PW001195); phospholipid biosynthesis CL(15:0cyclo/19:0cycv8c/18:1(9Z)/18:1(9Z)) (PW001196); phospholipid biosynthesis CL(15:0cyclo/19:0cycv8c/18:1(9Z)/19:0cycv8c) (PW001197); phospholipid biosynthesis CL(15:0cyclo/19:0cycv8c/19:0cycv8c/14:0) (PW001198); phospholipid biosynthesis CL(15:0cyclo/19:0cycv8c/19:0cycv8c/15:0cyclo) (PW001199); phospholipid biosynthesis CL(15:0cyclo/19:0cycv8c/19:0cycv8c/16:0) (PW001200); phospholipid biosynthesis CL(15:0cyclo/19:0cycv8c/19:0cycv8c/16:1(9Z)) (PW001201); phospholipid biosynthesis CL(15:0cyclo/19:0cycv8c/19:0cycv8c/18:1(9Z)) (PW001202); phospholipid biosynthesis CL(15:0cyclo/19:0cycv8c/19:0cycv8c/19:0cycv8c) (PW001203); phospholipid biosynthesis CL(16:0/14:0/14:0/14:0) (PW001204); phospholipid biosynthesis CL(16:0/14:0/14:0/16:0) (PW001205); phospholipid biosynthesis CL(16:0/14:0/14:0/16:1(9Z)) (PW001206); phospholipid biosynthesis CL(16:0/14:0/14:0/18:1(9Z)) (PW001207); phospholipid biosynthesis CL(16:0/14:0/14:0/19:0cycv8c) (PW001208); phospholipid biosynthesis CL(16:0/14:0/16:0/14:0) (PW001209); phospholipid biosynthesis CL(16:0/14:0/16:1(9Z)/14:0) (PW001213); phospholipid biosynthesis CL(16:0/14:0/16:1(9Z)/16:1(9Z)) (PW001214); phospholipid biosynthesis CL(16:0/14:0/17:0cycw7c/17:0cycw7c) (PW001215); phospholipid biosynthesis CL(16:0/14:0/18:1(9Z)/14:0) (PW001216); phospholipid biosynthesis CL(16:0/14:0/18:1(9Z)/18:1(9Z)) (PW001217); phospholipid biosynthesis CL(16:0/14:0/19:0cycv8c/14:0) (PW001218); phospholipid biosynthesis CL(16:0/14:0/19:0cycv8c/19:0cycv8c) (PW001219); phospholipid biosynthesis CL(16:0/15:0cyclo/14:0/15:0cyclo) (PW001220); phospholipid biosynthesis CL(16:0/15:0cyclo/15:0cyclo/14:0) (PW001221); phospholipid biosynthesis CL(16:0/15:0cyclo/15:0cyclo/16:1(9Z)) (PW001222); phospholipid biosynthesis CL(16:0/15:0cyclo/15:0cyclo/17:0cycw7c) (PW001223); phospholipid biosynthesis CL(16:0/15:0cyclo/15:0cyclo/18:1(9Z)) (PW001224); phospholipid biosynthesis CL(16:0/15:0cyclo/15:0cyclo/19:0cycv8c) (PW001225); phospholipid biosynthesis CL(16:0/15:0cyclo/16:0/16:0) (PW001226); phospholipid biosynthesis CL(16:0/15:0cyclo/16:0/16:1(9Z)) (PW001227); phospholipid biosynthesis CL(16:0/15:0cyclo/16:0/17:0cycw7c) (PW001228); phospholipid biosynthesis CL(16:0/15:0cyclo/16:0/18:1(9Z)) (PW001229); phospholipid biosynthesis CL(16:0/15:0cyclo/16:0/19:0cycv8c) (PW001230); phospholipid biosynthesis CL(16:0/15:0cyclo/16:1(9Z)/15:0cyclo) (PW001231); phospholipid biosynthesis CL(16:0/15:0cyclo/16:1(9Z)/16:0) (PW001232); phospholipid biosynthesis CL(16:0/15:0cyclo/16:1(9Z)/16:1(9Z)) (PW001235); phospholipid biosynthesis CL(16:0/15:0cyclo/17:0cycw7c/15:0cyclo) (PW001236); phospholipid biosynthesis CL(16:0/15:0cyclo/17:0cycw7c/16:0) (PW001237); phospholipid biosynthesis CL(16:0/15:0cyclo/17:0cycw7c/17:0cycw7c) (PW001238); phospholipid biosynthesis CL(16:0/15:0cyclo/18:1(9Z)/15:0cyclo) (PW001239); phospholipid biosynthesis CL(16:0/15:0cyclo/18:1(9Z)/16:0) (PW001242); phospholipid biosynthesis CL(16:0/15:0cyclo/18:1(9Z)/18:1(9Z)) (PW001243); phospholipid biosynthesis CL(16:0/15:0cyclo/19:0cycv8c/15:0cyclo) (PW001245); phospholipid biosynthesis CL(16:0/15:0cyclo/19:0cycv8c/16:0) (PW001246); phospholipid biosynthesis CL(16:0/15:0cyclo/19:0cycv8c/19:0cycv8c) (PW001247); phospholipid biosynthesis CL(16:0/16:0/14:0/14:0) (PW001250); phospholipid biosynthesis CL(16:0/16:0/14:0/16:1(9Z)) (PW001252); phospholipid biosynthesis CL(16:0/16:0/14:0/17:0cycw7c) (PW001254); phospholipid biosynthesis CL(16:0/16:0/14:0/18:1(9Z)) (PW001255); phospholipid biosynthesis CL(16:0/16:0/14:0/19:0cycv8c) (PW001256); phospholipid biosynthesis CL(16:0/16:0/16:0/17:0cycw7c) (PW001257); phospholipid biosynthesis CL(16:0/16:0/16:0/18:1(9Z)) (PW001258); phospholipid biosynthesis CL(16:0/16:0/16:0/19:0cycv8c) (PW001259); phospholipid biosynthesis CL(16:0/16:0/16:1(9Z)/14:0) (PW001260); phospholipid biosynthesis CL(16:0/16:0/16:1(9Z)/15:0cyclo) (PW001261); phospholipid biosynthesis CL(16:0/16:0/16:1(9Z)/16:0) (PW001264); phospholipid biosynthesis CL(16:0/16:0/16:1(9Z)/16:1(9Z)) (PW001265); phospholipid biosynthesis CL(16:0/16:0/16:1(9Z)/17:0cycw7c) (PW001267); phospholipid biosynthesis CL(16:0/16:0/16:1(9Z)/18:1(9Z)) (PW001268); phospholipid biosynthesis CL(16:0/16:0/16:1(9Z)/19:0cycv8c) (PW001269); phospholipid biosynthesis CL(16:0/16:0/17:0cycw7c/14:0) (PW001270); phospholipid biosynthesis CL(16:0/16:0/17:0cycw7c/15:0cyclo) (PW001271); phospholipid biosynthesis CL(16:0/16:0/17:0cycw7c/16:0) (PW001272); phospholipid biosynthesis CL(16:0/16:0/17:0cycw7c/16:1(9Z)) (PW001273); phospholipid biosynthesis CL(16:0/16:0/17:0cycw7c/17:0cycw7c) (PW001274); phospholipid biosynthesis CL(16:0/16:0/17:0cycw7c/18:1(9Z)) (PW001277); phospholipid biosynthesis CL(16:0/16:0/17:0cycw7c/19:0cycv8c) (PW001278); phospholipid biosynthesis CL(16:0/16:0/18:1(9Z)/14:0) (PW001266); phospholipid biosynthesis CL(16:0/16:0/18:1(9Z)/15:0cyclo) (PW001279); phospholipid biosynthesis CL(16:0/16:0/18:1(9Z)/16:0) (PW001280); phospholipid biosynthesis CL(16:0/16:0/18:1(9Z)/16:1(9Z)) (PW001281); phospholipid biosynthesis CL(16:0/16:0/18:1(9Z)/17:0cycw7c) (PW001282); phospholipid biosynthesis CL(16:0/16:0/18:1(9Z)/18:1(9Z)) (PW001283); phospholipid biosynthesis CL(16:0/16:0/18:1(9Z)/19:0cycv8c) (PW001284); phospholipid biosynthesis CL(16:0/16:0/19:0cycv8c/14:0) (PW001285); phospholipid biosynthesis CL(16:0/16:0/19:0cycv8c/15:0cyclo) (PW001286); phospholipid biosynthesis CL(16:0/16:0/19:0cycv8c/16:0) (PW001287); phospholipid biosynthesis CL(16:0/16:0/19:0cycv8c/16:1(9Z)) (PW001288); phospholipid biosynthesis CL(16:0/16:0/19:0cycv8c/17:0cycw7c) (PW001289); phospholipid biosynthesis CL(16:0/16:0/19:0cycv8c/18:1(9Z)) (PW001290); phospholipid biosynthesis CL(16:0/16:1(9Z)/14:0/14:0) (PW001293); phospholipid biosynthesis CL(16:0/16:1(9Z)/14:0/16:0) (PW001294); phospholipid biosynthesis CL(16:0/16:1(9Z)/14:0/16:1(9Z)) (PW001295); phospholipid biosynthesis CL(16:0/16:1(9Z)/16:0/14:0) (PW001296); phospholipid biosynthesis CL(16:0/16:1(9Z)/16:0/16:1(9Z)) (PW001297); phospholipid biosynthesis CL(16:0/16:1(9Z)/16:0/17:0cycw7c) (PW001303); phospholipid biosynthesis CL(16:0/16:1(9Z)/16:0/18:1(9Z)) (PW001305); phospholipid biosynthesis CL(16:0/16:1(9Z)/16:0/19:0cycv8c) (PW001306); phospholipid biosynthesis CL(16:0/16:1(9Z)/16:1(9Z)/14:0) (PW001307); phospholipid biosynthesis CL(16:0/16:1(9Z)/16:1(9Z)/16:0) (PW001308); phospholipid biosynthesis CL(16:0/16:1(9Z)/16:1(9Z)/16:1(9Z)) (PW001311); phospholipid biosynthesis CL(16:0/16:1(9Z)/16:1(9Z)/17:0cycw7c) (PW001312); phospholipid biosynthesis CL(16:0/16:1(9Z)/16:1(9Z)/18:1(9Z)) (PW001313); phospholipid biosynthesis CL(16:0/16:1(9Z)/17:0cycw7c/16:0) (PW001315); phospholipid biosynthesis CL(16:0/16:1(9Z)/17:0cycw7c/16:1(9Z)) (PW001325); phospholipid biosynthesis CL(16:0/16:1(9Z)/17:0cycw7c/17:0cycw7c) (PW001327); phospholipid biosynthesis CL(16:0/16:1(9Z)/18:1(9Z)/16:0) (PW001328); phospholipid biosynthesis CL(16:0/16:1(9Z)/18:1(9Z)/16:1(9Z)) (PW001329); phospholipid biosynthesis CL(16:0/16:1(9Z)/18:1(9Z)/18:1(9Z)) (PW001330); phospholipid biosynthesis CL(16:0/16:1(9Z)/19:0cycv8c/16:0) (PW001335); phospholipid biosynthesis CL(16:0/16:1(9Z)/19:0cycv8c/16:1(9Z)) (PW001336); phospholipid biosynthesis CL(16:0/16:1(9Z)/19:0cycv8c/19:0cycv8c) (PW001337); phospholipid biosynthesis CL(16:0/17:0cycw7c/14:0/16:0) (PW001338); phospholipid biosynthesis CL(16:0/17:0cycw7c/14:0/17:0cycw7c) (PW001339); phospholipid biosynthesis CL(16:0/17:0cycw7c/16:0/14:0) (PW001342); phospholipid biosynthesis CL(16:0/17:0cycw7c/16:0/17:0cycw7c) (PW001343); phospholipid biosynthesis CL(16:0/17:0cycw7c/16:1(9Z)/16:1(9Z)) (PW001344); phospholipid biosynthesis CL(16:0/17:0cycw7c/16:1(9Z)/17:0cycw7c) (PW001345); phospholipid biosynthesis CL(16:0/17:0cycw7c/17:0cycw7c/14:0) (PW001346); phospholipid biosynthesis CL(16:0/17:0cycw7c/17:0cycw7c/16:1(9Z)) (PW001347); phospholipid biosynthesis CL(16:0/17:0cycw7c/17:0cycw7c/17:0cycw7c) (PW001351); phospholipid biosynthesis CL(16:0/17:0cycw7c/17:0cycw7c/18:1(9Z)) (PW001348); phospholipid biosynthesis CL(16:0/17:0cycw7c/17:0cycw7c/19:0cycv8c) (PW001349); phospholipid biosynthesis CL(16:0/17:0cycw7c/18:1(9Z)/17:0cycw7c) (PW001350); phospholipid biosynthesis CL(16:0/17:0cycw7c/18:1(9Z)/18:1(9Z)) (PW001352); phospholipid biosynthesis CL(16:0/17:0cycw7c/19:0cycv8c/17:0cycw7c) (PW001353); phospholipid biosynthesis CL(16:0/17:0cycw7c/19:0cycv8c/19:0cycv8c) (PW001354); phospholipid biosynthesis CL(16:0/18:1(9Z)/14:0/14:0) (PW001355); phospholipid biosynthesis CL(16:0/18:1(9Z)/14:0/16:0) (PW001356); phospholipid biosynthesis CL(16:0/18:1(9Z)/14:0/18:1(9Z)) (PW001357); phospholipid biosynthesis CL(16:0/18:1(9Z)/16:0/14:0) (PW001358); phospholipid biosynthesis CL(16:0/18:1(9Z)/16:0/17:0cycw7c) (PW001359); phospholipid biosynthesis CL(16:0/18:1(9Z)/16:0/18:1(9Z)) (PW001360); phospholipid biosynthesis CL(16:0/18:1(9Z)/16:0/19:0cycv8c) (PW001361); phospholipid biosynthesis CL(16:0/18:1(9Z)/16:1(9Z)/16:1(9Z)) (PW001362); phospholipid biosynthesis CL(16:0/18:1(9Z)/16:1(9Z)/18:1(9Z)) (PW001363); phospholipid biosynthesis CL(16:0/18:1(9Z)/17:0cycw7c/16:0) (PW001364); phospholipid biosynthesis CL(16:0/18:1(9Z)/17:0cycw7c/17:0cycw7c) (PW001365); phospholipid biosynthesis CL(16:0/18:1(9Z)/17:0cycw7c/18:1(9Z)) (PW001366); phospholipid biosynthesis CL(16:0/18:1(9Z)/18:1(9Z)/14:0) (PW001367); phospholipid biosynthesis CL(16:0/18:1(9Z)/18:1(9Z)/16:0) (PW001368); phospholipid biosynthesis CL(16:0/18:1(9Z)/18:1(9Z)/16:1(9Z)) (PW001369); phospholipid biosynthesis CL(16:0/18:1(9Z)/18:1(9Z)/17:0cycw7c) (PW001370); phospholipid biosynthesis CL(16:0/18:1(9Z)/18:1(9Z)/18:1(9Z)) (PW001371); phospholipid biosynthesis CL(16:0/18:1(9Z)/18:1(9Z)/19:0cycv8c) (PW001378); phospholipid biosynthesis CL(16:0/18:1(9Z)/19:0cycv8c/16:0) (PW001379); phospholipid biosynthesis CL(16:0/18:1(9Z)/19:0cycv8c/18:1(9Z)) (PW001380); phospholipid biosynthesis CL(16:0/18:1(9Z)/19:0cycv8c/19:0cycv8c) (PW001381); phospholipid biosynthesis CL(16:0/19:0cycv8c/14:0/14:0) (PW001382); phospholipid biosynthesis CL(16:0/19:0cycv8c/14:0/16:0) (PW001389); phospholipid biosynthesis CL(16:0/19:0cycv8c/14:0/19:0cycv8c) (PW001390); phospholipid biosynthesis CL(16:0/19:0cycv8c/16:0/14:0) (PW001391); phospholipid biosynthesis CL(16:0/19:0cycv8c/16:0/17:0cycw7c) (PW001392); phospholipid biosynthesis CL(16:0/19:0cycv8c/16:1(9Z)/16:1(9Z)) (PW001393); phospholipid biosynthesis CL(16:0/19:0cycv8c/16:1(9Z)/19:0cycv8c) (PW001398); phospholipid biosynthesis CL(16:0/19:0cycv8c/17:0cycw7c/16:0) (PW001399); phospholipid biosynthesis CL(16:0/19:0cycv8c/17:0cycw7c/17:0cycw7c) (PW001400); phospholipid biosynthesis CL(16:0/19:0cycv8c/17:0cycw7c/19:0cycv8c) (PW001401); phospholipid biosynthesis CL(16:0/19:0cycv8c/18:1(9Z)/18:1(9Z)) (PW001402); phospholipid biosynthesis CL(16:0/19:0cycv8c/18:1(9Z)/19:0cycv8c) (PW001409); phospholipid biosynthesis CL(16:0/19:0cycv8c/19:0cycv8c/14:0) (PW001410); phospholipid biosynthesis CL(16:0/19:0cycv8c/19:0cycv8c/16:1(9Z)) (PW001411); phospholipid biosynthesis CL(16:0/19:0cycv8c/19:0cycv8c/17:0cycw7c) (PW001412); phospholipid biosynthesis CL(16:0/19:0cycv8c/19:0cycv8c/18:1(9Z)) (PW001413); phospholipid biosynthesis CL(16:1(9Z)/14:0/14:0/16:1(9Z)) (PW001416); phospholipid biosynthesis CL(16:1(9Z)/14:0/14:0/18:1(9Z)) (PW001417); phospholipid biosynthesis CL(16:1(9Z)/14:0/14:0/19:0cycv8c) (PW001418); phospholipid biosynthesis CL(16:1(9Z)/14:0/16:1(9Z)/14:0) (PW001419); phospholipid biosynthesis CL(16:1(9Z)/14:0/17:0cycw7c/17:0cycw7c) (PW001421); phospholipid biosynthesis CL(16:1(9Z)/14:0/18:1(9Z)/14:0) (PW001425); phospholipid biosynthesis CL(16:1(9Z)/14:0/18:1(9Z)/18:1(9Z)) (PW001427); phospholipid biosynthesis CL(16:1(9Z)/14:0/19:0cycv8c/14:0) (PW001429); phospholipid biosynthesis CL(16:1(9Z)/14:0/19:0cycv8c/19:0cycv8c) (PW001430); phospholipid biosynthesis CL(16:1(9Z)/15:0cyclo/14:0/15:0cyclo) (PW001431); phospholipid biosynthesis CL(16:1(9Z)/15:0cyclo/14:0/16:1(9Z)) (PW001437); phospholipid biosynthesis CL(16:1(9Z)/15:0cyclo/15:0cyclo/17:0cycw7c) (PW001440); phospholipid biosynthesis CL(16:1(9Z)/15:0cyclo/15:0cyclo/18:1(9Z)) (PW001441); phospholipid biosynthesis CL(16:1(9Z)/15:0cyclo/15:0cyclo/19:0cycv8c) (PW001442); phospholipid biosynthesis CL(16:1(9Z)/15:0cyclo/16:0/16:1(9Z)) (PW001449); phospholipid biosynthesis CL(16:1(9Z)/15:0cyclo/16:1(9Z)/14:0) (PW001450); phospholipid biosynthesis CL(16:1(9Z)/15:0cyclo/16:1(9Z)/15:0cyclo) (PW001451); phospholipid biosynthesis CL(16:1(9Z)/15:0cyclo/16:1(9Z)/16:0) (PW001452); phospholipid biosynthesis CL(16:1(9Z)/15:0cyclo/16:1(9Z)/16:1(9Z)) (PW001453); phospholipid biosynthesis CL(16:1(9Z)/15:0cyclo/16:1(9Z)/18:1(9Z)) (PW001455)